MNXR164531: reaction in the MetaNetX namespace

Reaction: 17-dehydropreakuammicine + H2O = 17-dehydropreakuammicine hydrate
Mass and charge balanced.

The same reaction in each source database:
- MetaCyc RXN-19987: intermediate III + H2O => intermediate IV
- Rhea 79591: 17-dehydropreakuammicine + H2O = 17-dehydropreakuammicine hydrate
